MNXR130734: HIV-1 retropepsin

Reaction: Lys-Ile-Val-Lys-Cys-Phe (MNXM162852) + Gly-Cys-Gly-Lys (MNXM167847) = Lys-Ile-Val-Lys-Cys-Phe-Gly-Cys-Gly-Lys (MNXM168250) + H2O (WATER)
Not balanced or not checked.
Compounds:
- Lys-Ile-Val-Lys-Cys-Phe (MNXM162852; sabiorkM:26868)
- Gly-Cys-Gly-Lys (MNXM167847; sabiorkM:26881), C13H25N5O5S, charge 0, SMILES NCCCCC(N=C(O)CN=C(O)C(CS)N=C(O)CN)C(=O)O
- Lys-Ile-Val-Lys-Cys-Phe-Gly-Cys-Gly-Lys (MNXM168250; sabiorkM:26882)
- H2O (WATER; mnx:WATER), H2O, charge 0, SMILES [H]O[H]
EC numbers: 3.4.23.16 (HIV-1 retropepsin)

The same reaction in each source database:
- SABIO-RK 11720: H2O + Lys-Ile-Val-Lys-Cys-Phe-Gly-Cys-Gly-Lys = Lys-Ile-Val-Lys-Cys-Phe + Gly-Cys-Gly-Lys
